Organism: Roseiflexus castenholzii (strain DSM 13941 / HLO8)

Sub-pathway: chorismate from D-erythrose 4-phosphate and phosphoenolpyruvate
Step 3 of 7: 3-dehydroquinate dehydratase, gene aroQ (Rcas_3731), UniProt A7NQC5, EC 4.2.1.10
  3-dehydroquinate = 3-dehydroshikimate + H2O [RHEA:21096]
  Function: Catalyzes a trans-dehydration via an enolate intermediate.
  Evidence for the pathway: by sequence model
Step 6 of 7: 3-phosphoshikimate 1-carboxyvinyltransferase, gene aroA (Rcas_1481), UniProt A7NJA5, EC 2.5.1.19
  3-phosphoshikimate + phosphoenolpyruvate => 5-O-(1-carboxyvinyl)-3-phosphoshikimate + phosphate [RHEA:21256]
  Location: Cytoplasm
  Evidence for the pathway: by sequence model
Step 7 of 7: Chorismate synthase, gene aroC (Rcas_3830), UniProt A7NQM2, EC 4.2.3.5
  5-O-(1-carboxyvinyl)-3-phosphoshikimate = chorismate + phosphate [RHEA:21020]
  Cofactors: FMNH2
  Evidence for the pathway: by sequence model

Pathway: chorismate biosynthesis (metabolic intermediate biosynthesis) in Roseiflexus castenholzii (strain DSM 13941 / HLO8).
